EDC1 (SGD:S000003190)
GO-CAM causal activity model. Organism: Saccharomyces cerevisiae S288C.

Annotated activities:
- EDC1 has mRNA binding [PMID 12554867]
- EDC1 acts in deadenylation-dependent decapping of nuclear-transcribed mRNA [PMID 12554867]
- EDC1 acts in positive regulation of translation in response to stress [PMID 19682251]
Other statements:
- EDC1 (located in cytoplasm) [PMID 14562095]
- EDC1 (located in nucleus) [PMID 19682251]
- EDC1 (part of RNA decapping complex) [PMID 11139489]